MNXR154286: Acyl-CoA: diacylglycerol acyltransferase (16:1(9Z)/14:0/16:0)

Reaction: 1,2-Diacyl-sn-glycerol(16:1(9Z)/14:0) + hexadecanoyl-CoA = Triacylglycerol (16:1(9Z)/14:0/16:0) + CoA
Not balanced or not checked.
Compounds:
- 1,2-Diacyl-sn-glycerol(16:1(9Z)/14:0) (MNXM1091519; biggM:12dgr1619Z140)
- hexadecanoyl-CoA (MNXM1106160; chebi:57379), C37H62N7O17P3S, charge -4, SMILES CCCCCCCCCCCCCCCC(=O)SCCNC(=O)CCNC(=O)[C@H](O)C(C)(C)COP(=O)([O-])OP(=O)([O-])OC[C@H]1O[C@@H](N2C=NC3=C2N=CN=C3N)[C@H](O)[C@@H]1OP(=O)([O-])[O-]
- Triacylglycerol (16:1(9Z)/14:0/16:0) (MNXM1094186; biggM:tag1619Z140160)
- CoA (MNXM727276; chebi:57287), C21H32N7O16P3S, charge -4, SMILES CC(C)(COP(=O)([O-])OP(=O)([O-])OC[C@H]1O[C@@H](N2C=NC3=C2N=CN=C3N)[C@H](O)[C@@H]1OP(=O)([O-])[O-])[C@@H](O)C(=O)NCCC(=O)NCCS

The same reaction in each source database:
- BiGG ACOADAGAT_HDE_MYRS_PALM_c (Acyl-CoA: diacylglycerol acyltransferase (16:1(9Z)/14:0/16:0)): Coenzyme A + Triacylglycerol (16:1(9Z)/14:0/16:0) = Palmitoyl-CoA (n-C16:0CoA) + 1,2-Diacyl-sn-glycerol(16:1(9Z)/14:0)
